A drug

Properties
Formula: C9H11Cl2N3O4S2
Exact mass: 358.9568
Mol weight: 360.24

Efficacy
Antihypertensive, Diuretic, Na+-Cl- symport inhibitor

Diseases
Hypertension

Targets
SLC12A3 (TSC)
SLC12A1 (NKCC2)

Interactions
Drug interaction

Class
Cardiovascular agent
DG03231  Antihypertensive
DG01749  Thiazide diuretic
DG01690  Sulfonamide diuretic
DG01749  Thiazide diuretic

The drug described above: Methyclothiazide (JAN/USP/INN)
KEGG drug D00656
Also called: Enduron (TN)

Classification
Anatomical Therapeutic Chemical (ATC) classification > C CARDIOVASCULAR SYSTEM > C03 DIURETICS > C03A LOW-CEILING DIURETICS, THIAZIDES > C03AA Thiazides, plain > C03AA08 Methyclothiazide
Drug groups > Cardiovascular agent > DG03231  Antihypertensive > DG01749  Thiazide diuretic
Drug groups > Cardiovascular agent > DG01690  Sulfonamide diuretic > DG01749  Thiazide diuretic
Target-based classification of drugs > Transporters > Solute carrier family > SLC12 > SLC12A1 (NKCC2)
Target-based classification of drugs > Transporters > Solute carrier family > SLC12 > SLC12A3 (TSC)

Comment
Thiazides
Same as: C07765
ATC code: C03AA08

Cross-references
CAS: 135-07-9
PubChem: 7847722
LigandBox: D00656
NIKKAJI: J5.603K
